Protein quality control of N-methyl-D-aspartate receptors
Protein quality control of N-methyl-D-aspartate receptors. Taylor M. Benske, et al. Front Cell Neurosci. 2022;16:907560. PMC9352929, F3

Essential components of the protein quality control pathway of NMDARs. (A) Nascent polypeptide chains of a GluN subunit enter the ER where chaperone proteins and folding enzymes assist its folding and assembly. Furthermore, it is trafficked to the Golgi apparatus, where it undergoes post-translational modifications, and eventually inserts into the plasma membrane to perform its function. If incorrectly folded within the ER, the protein is targeted to a degradation pathway, either through ER-phagy or ER-associated degradation (ERAD). (B) NMDARs are organized at synapses within the postsynaptic density (PSD). Protein kinase C (PKC) facilitates vesicle fusion with the membrane and the receptors laterally diffuse to the synaptic space. NMDARs are tethered to the PSD through interactions of their CTD with SAP102 and PSD95. These are further linked to Shank and Homer within the PSD. CaMKII binds and modulates NMDARs activity and calcium signaling at the synapse. Created with BioRender.com.

Candidate Homo sapiens genes, from OCR of the figure and alias matching: PSMA1, PSMA2, PSMA3, PSMA4, PSMA5, PSMA6, PSMA7, PSMA8, PSMB1, PSMB10, PSMB2, PSMB3, PSMB4, PSMB5, PSMB6, PSMB7, PSMB8, PSMB9, PSMC1, PSMC2, PSMC3, PSMC4, PSMC5, PSMC6, PSMD1, PSMD10, PSMD11, PSMD12, PSMD13, PSMD14, PSMD2, PSMD3, PSMD4, PSMD5, PSMD6, PSMD7, PSMD8, PSMD9, PSME1, PSME2, PSME3, PSMF1, SEM1, USP5, PRRT2, PRKCA, PRKCB, PRKCD, PRKCE, PRKCG, PRKCH, PRKCI, PRKCQ, PRKCZ, PRKD3, GRIN2B, GRIN1, GRIN2A, GRIN2C, GRIN2D, GRIN3A, GRIN3B, DLG4, DLG3, SHANK2, CAMK2G
